Organism: Streptococcus thermophilus (strain ATCC BAA-491 / LMD-9)

Sub-pathway: CTP from cytidine
Step 1 of 3: Uridine kinase, gene udk (STER_1238), UniProt Q03K46, EC 2.7.1.48
  uridine + ATP = UMP + ADP + H(+) [RHEA:16825]
  cytidine + ATP = CMP + ADP + H(+) [RHEA:24674]
  Location: Cytoplasm
  Evidence for the pathway: by sequence model

Pathway: CTP biosynthesis via salvage pathway (pyrimidine metabolism) in Streptococcus thermophilus (strain ATCC BAA-491 / LMD-9).
